# Golgi apparatus;Nucleoli
Organism: Homo sapiens
Source: HPA subcellular, main location

Members (5):
ABCC8, B9D2, CEP85, CYB5D1, PDGFRL